N-Acetyl-D-glucosaminyl-1,6-beta-D-galactosyl-1,4-N-acetyl-beta-D-glucosaminyl-1,3-beta-D-galactosyl-1,4-beta-D-glucosylceramide
KEGG compound C04939

## Properties
* Formula: C53H92N3O28R

## Reactions
* UDP-N-acetyl-alpha-D-glucosamine + beta-D-Galactosyl-(1->4)-N-acetyl-beta-D-glucosaminyl-(1->3)-beta-D-galactosyl-(1->4)-beta-D-glucosyl-(1<->1)-ceramide <=> UDP + N-Acetyl-D-glucosaminyl-1,6-beta-D-galactosyl-1,4-N-acetyl-beta-D-glucosaminyl-1,3-beta-D-galactosyl-1,4-beta-D-glucosylceramide (R04654, EC 2.4.1.150)

## Comment
* Generic compound in reaction hierarchy
* Same as: G00174

## Cross-references
* PubChem: 7481
